SNX-5422
Homo sapiens, Comparative Toxicogenomics Database, MeSH C561943

Interactions in context:
- SNX-5422 inhibits the reaction [2-chloroethyl ethyl sulfide results in increased cleavage of CASP1 protein] (PMID 37914412)
- SNX-5422 inhibits the reaction [oxophenylarsine results in increased cleavage of CASP1 protein] (PMID 37914412)
- SNX-5422 inhibits the reaction [2-chloroethyl ethyl sulfide results in increased cleavage of CASP3 protein] (PMID 37914412)
- SNX-5422 inhibits the reaction [oxophenylarsine results in increased cleavage of CASP3 protein] (PMID 37914412)
- SNX-5422 inhibits the reaction [2-chloroethyl ethyl sulfide results in increased expression of HSP90AA1 protein] (PMID 37914412)
- SNX-5422 inhibits the reaction [oxophenylarsine results in increased expression of HSP90AA1 protein] (PMID 37914412)
- SNX-5422 inhibits the reaction [2-chloroethyl ethyl sulfide results in increased expression of NLRP3 protein] (PMID 37914412)
- SNX-5422 inhibits the reaction [oxophenylarsine results in increased expression of NLRP3 protein] (PMID 37914412)

Effects on cell and tissue processes:
- SNX-5422 inhibits the reaction [oxophenylarsine results in increased apoptotic process], in Skin, Keratinocytes, Cell Line, Transformed (PMID 37914412)
- SNX-5422 inhibits the reaction [oxophenylarsine results in decreased cell-cell adhesion], in HaCaT Cells (PMID 37914412)
- SNX-5422 inhibits the reaction [oxophenylarsine results in decreased cell-cell adhesion], in Skin, Keratinocytes, Cell Line, Transformed (PMID 37914412)
- SNX-5422 inhibits the reaction [oxophenylarsine results in decreased plasma membrane organization], in HaCaT Cells (PMID 37914412)
- SNX-5422 inhibits the reaction [oxophenylarsine results in decreased plasma membrane organization], in Skin, Keratinocytes, Cell Line, Transformed (PMID 37914412)
